Type: protein
Organism: Homo sapiens

Targets:
[this protein] up-regulates Apoptosis (phenotype) (indirect). PMID 17700533
[this protein] up-regulates Cell_death (phenotype) (indirect). PMID 17700533
[this protein] increases the expression of BBC3 by transcriptional regulation (indirect). PMID 17700533
[this protein] increases the expression of CDKN1A by transcriptional regulation (indirect). PMID 17700533
[this protein] increases the expression of PMAIP1 by transcriptional regulation (indirect). PMID 17700533

Regulator: TP73
Identifier: O15350
Protein name: Tumor protein p73